MFGE8 (milk fat globule EGF and factor V/VIII domain containing)
Homo sapiens, CollecTRI2

Regulator class: other regulator or complex
Content: signed links from curated resources and from text mining of abstracts (ExTRI2); counts in brackets are statements of an increase or a decrease

Activated targets (1):
- SOCS3 (suppressor of cytokine signaling 3): SIGNOR (2 up, 0 down); PMID 21901532

Repressed targets (2):
- IL1B (interleukin 1 beta): SIGNOR (0 up, 3 down); PMID 23454767
- TNF (tumor necrosis factor): SIGNOR (0 up, 3 down); PMID 22114683
